Model for miR-381-mediated inhibition of cell proliferation and migration via its regulation of the TMEM16A and TGFB signaling pathway
MicroRNA-381 inhibits the metastasis of gastric cancer by targeting TMEM16A expression. Qinghua Cao, et al. J Exp Clin Cancer Res. 2017;36:29. PMC5307754, Fig. 7

Model for miR-381-mediated inhibition of cell proliferation and migration via its regulation of the TMEM16A and TGF-β signaling pathway. CDS coding sequence, 3′UTR 3′-untranslated region, EMT epithelial-mesenchymal transition

Text mining of the figure suggests these Homo sapiens genes: TGFB2, ANO1, TGFB1, TGFB3
